Pygo1 (MGI:MGI:1919385)
GO-CAM causal activity model. Organism: Mus musculus.

Annotated activities:
- Pygo1 acts causally upstream of or within hematopoietic progenitor cell differentiation [mutant phenotype: PMID 24029230]
- Pygo1 acts in canonical Wnt signaling pathway (occurs in embryo) [genetic interaction: PMID 17425782]
- Pygo1 acts causally upstream of or within spermatid nucleus differentiation [genetic interaction: PMID 23637336]
- Pygo1 acts causally upstream of or within spermatid development [genetic interaction: PMID 23637336]
- Pygo1 acts causally upstream of or within protein localization to nucleus [direct assay: PMID 15574752]
- Pygo1 acts causally upstream of or within positive regulation of transcription by RNA polymerase II [genetic interaction: PMID 15574752]
- Pygo1 acts causally upstream of or within anatomical structure development (results in development of embryo) [genetic interaction: PMID 17425782]
- Pygo1 acts causally upstream of or within kidney development [genetic interaction: PMID 17425782]
Other statements:
- Pygo1 (located in nucleus) [direct assay: PMID 17425782]